RPL18AP3 (Homo sapiens): relations recorded in Comparative Toxicogenomics Database

RPL18AP3 is affected by aristolochic acid A [PMID 33212167]; chloropicrin [PMID 26352163, 28476498]; hexamethylene diisocyanate [PMID 25445006]; methylparaben [PMID 31745603]; temozolomide [PMID 31758290]; valproic acid [PMID 29154799].